biogenesis of lysosome-related organelles complex 1 subunit KXD1
KEGG ortholog K22243
Symbol: KXD1

## Functional classification
KEGG Orthology (KO) > Brite Hierarchies > Protein families: genetic information processing > Membrane trafficking
Membrane trafficking > Endosome - Lysosome transport > Others > BLOC-1 complex (yeast)

## Genes in model organisms
Saccharomyces cerevisiae (budding yeast): KXD1

## References
Hayes MJ et al. Yeast homologues of three BLOC-1 subunits highlight KxDL proteins as conserved interactors of BLOC-1. Traffic 12:260-8 (2011) PMID:21159114
